EC 3.4.19.1: acylaminoacyl-peptidase (BRENDA) (part 3 of 4)
Reaction: cleavage of an N-acetyl or N-formyl amino acid from the N-terminus of a polypeptide

Szeltner, Z.; Kiss, A.L.; Domokos, K.; Harmat, V.; Naray-Szabo, G.; Polgar, L. Characterization of a novel acylaminoacyl peptidase with hexameric structure and endopeptidase activity (2009), Biochim. Biophys. Acta, 1794, 1204-1210.
Organisms: Pyrococcus horikoshii
Protein: PH0594 (O58323)
Natural substrates and products: cleavage of an N-acetyl or N-formyl amino acid from the N-terminus of a polypeptide
Substrates and products: Abz-EFSPF(NO2)RA + H2O -> ?; Abz-GFEPF(NO2)RA + H2O -> ?; Abz-KARVLF(NO2)EANle + H2O -> ?; Abz-SAVLQSGF(NO2)A + H2O -> ?; Ac-Ala-7-amido-4-methylcoumarin + H2O -> N-acetyl-L-Ala + 7-amino-4-methylcoumarin; Ac-Leu-4-nitroanilide + H2O -> N-acetyl-L-Leu + 4-nitroaniline; Ac-Phe-2-naphthylamide + H2O -> ?; Ac-Phe-2-naphthylamide + H2O -> N-acetyl-L-Phe + 2-naphthylamine; Ac-Phe-4-nitroanilide + H2O -> N-acetyl-L-Phe + 4-nitroaniline; Gly-Phe-2-naphthylamide + H2O -> Gly-Phe + 2-naphthylamine
Subunits: hexamer
Molecular weight: 73230 Da (calculated, monomer)
pH optimum: 7 (kinetic assay)
Temperature optimum: 70 °C (kinetic assay)
Cloning: into the vector pET15b for expression in Escherichia coli Rosetta DE3 cells
Names used: AAP; acylaminoacyl peptidase; PhAAP

Yang, G.; Bai, A.; Gao, L.; Zhang, Z.; Zheng, B.; Feng, Y. Glu88 in the non-catalytic domain of acylpeptide hydrolase plays dual roles: charge neutralization for enzymatic activity and formation of salt bridge for thermodynamic stability (2009), Biochim. Biophys. Acta, 1794, 94-102.
Organisms: Aeropyrum pernix K1
Protein: APE_1547.1 (Q9YBQ2)
Natural substrates and products: removal of an N-acylated amino acid from blocked peptides
Substrates and products: Ac-Leu-p-nitroanilide + H2O -> Ac-Leu + p-nitroaniline (substrate peptidase assay)
KM: 0.467 mM for Ac-Leu-p-nitroanilide (mutant R526V, in the presence of 1 M sodium chloride); 0.49 mM for Ac-Leu-p-nitroanilide (wild-type); 0.695 mM for Ac-Leu-p-nitroanilide (mutant E88A/R526V, in the presence of 1 M sodium chloride); 0.748 mM for Ac-Leu-p-nitroanilide (wild-type, in the presence of 1 M sodium chloride); 1.14 mM for Ac-Leu-p-nitroanilide (mutant E88A); 1.19 mM for Ac-Leu-p-nitroanilide (mutant E88A/R526V); 1.76 mM for Ac-Leu-p-nitroanilide (mutant E88A, in the presence of 1 M sodium chloride)
kcat: 0.49 s-1 for Ac-Leu-p-nitroanilide (mutant E88A); 8.75 s-1 for Ac-Leu-p-nitroanilide (mutant E88A/R526V); 10.5 s-1 for Ac-Leu-p-nitroanilide (mutant R526V, in the presence of 1 M sodium chloride); 10.6 s-1 for Ac-Leu-p-nitroanilide (wild-type); 10.9 s-1 for Ac-Leu-p-nitroanilide (mutant E88A/R526V, in the presence of 1 M sodium chloride); 32.4 s-1 for Ac-Leu-p-nitroanilide (mutant E88A, in the presence of 1 M sodium chloride); 36.4 s-1 for Ac-Leu-p-nitroanilide (wild-type, in the presence of 1 M sodium chloride)
Variants: E88A (mutant, lower thermodynamic stability than the wild-type, broken inter-domain salt bridge, catalytic activity almost abolished); E88A/R526E (mutant, lower thermodynamic stability than the wild-type); E88A/R526K (mutant, lower thermodynamic stability than the wild-type, broken inter-domain salt bridge, positive charge at position 526, catalytic activity almost abolished); E88A/R526V (mutant, lower thermodynamic stability than the wild-type); E88D (mutant, lower thermodynamic stability than the wild-type)
pH optimum: 8 (activity assay)
Temperature optimum: 80 °C (activity assay); 90 °C
Cloning: for expression in Escherichia coli BL21-CodonPlus DE3-RIL cells
Names used: acylpeptide hydrolase; apAPH; APH

Boehme, L.; Baer, J.W.; Hoffmann, T.; Manhart, S.; Ludwig, H.H.; Rosche, F.; Demuth, H.U. Isoaspartate residues dramatically influence substrate recognition and turnover by proteases (2008), Biol. Chem., 389, 1043-1053.
Organisms: Sus scrofa
Natural substrates and products: catalyzes the NH2-terminal hydrolysis of N-acylpeptides to release N-acylated amino acids
Substrates and products: Asp-Ala-p-nitroanilide + H2O -> ?; Asp-Pro-p-nitroanilide + H2O -> ?; isoAsp-Ala-p-nitroanilide + H2O -> ?; isoD/DAEFRHDSGYEVHHQKLVFFAEDVGSNKGA-NH2 + H2O -> ?
pH optimum: 7.2 (activity assay)
Temperature optimum: 30 °C (activity assay)
Names used: AARE; acylamino acid-releasing enzyme

Olmos, C.; Sandoval, R.; Rozas, C.; Navarro, S.; Wyneken, U.; Zeise, M.; Morales, B.; Pancetti, F. Effect of short-term exposure to dichlorvos on synaptic plasticity of rat hippocampal slices: involvement of acylpeptide hydrolase and alpha(7) nicotinic receptors (2009), Toxicol. Appl. Pharmacol., 238, 37-46.
Organisms: Rattus norvegicus
Protein: Sprague-Dawley rat
Substrates and products: N-acetyl-L-alanine 4-nitroanilide + H2O -> N-acetyl-L-alanine + 4-nitroaniline
Inhibitors (-): dichlorvos (acylpeptide hydrolase activity shows a significant inhibition)
Source tissue: hippocampus
Names used: AcpH; acylpeptide hydrolase

Palmieri, G.; Langella, E.; Gogliettino, M.; Saviano, M.; Pocsfalvi, G.; Rossi, M. A novel class of protease targets of phosphatidylethanolamine-binding proteins (PEBP): a study of the acylpeptide hydrolase and the PEBP inhibitor from the archaeon Sulfolobus solfataricus (2010), Mol. Biosyst., 6, 2498-2507.
Organisms: Saccharolobus solfataricus, Saccharolobus solfataricus P2
Protein: apeH-2 (Q7LX61) [Saccharolobus solfataricus, Saccharolobus solfataricus P2]
Substrates and products: no activity with L-leucyl 4-nitroanilide or L-alanyl 4-nitroanilide. The enzyme is able to hydrolyse N-succinyl-Gly-Gly-Phe 4-nitroanilide, showing endopeptidase activity [Saccharolobus solfataricus, Saccharolobus solfataricus P2]; N-acetyl-L-alanyl 4-nitroanilide + H2O -> N-acetyl-L-alanine + 4-nitroaniline [Saccharolobus solfataricus, Saccharolobus solfataricus P2]; N-acetyl-L-leucyl 4-nitroanilide + H2O -> N-acetyl-L-leucine + 4-nitroaniline (preference for N-acetyl-L-leucyl 4-nitroanilide over N-acetyl-L-alanyl 4-nitroanilide) [Saccharolobus solfataricus, Saccharolobus solfataricus P2]
Inhibitors (-): CaCl2 (100 mM, 52% inhibition) [Saccharolobus solfataricus]; phosphatidylethanolamine-binding protein inhibitor SsCEI [Saccharolobus solfataricus]; SDS (above 0.3 mM, complete inhibition) [Saccharolobus solfataricus]
Ki: 0.00002 mM for phosphatidylethanolamine-binding protein inhibitor SsCEI (pH 7.5, 80°C, substrate: N-acetyl-L-leucyl 4-nitroanilide) [Saccharolobus solfataricus]
IC50: 0.00000002 mM for phosphatidylethanolamine-binding protein inhibitor SsCEI (pH 7.5, 80°C, substrate: N-acetyl-L-leucyl 4-nitroanilide) [Saccharolobus solfataricus]
KM: 0.3 mM for N-acetyl-L-leucyl 4-nitroanilide (pH 7.5, 80°C) [Saccharolobus solfataricus]; 11.4 mM for N-acetyl-L-alanyl 4-nitroanilide (pH 7.5, 80°C) [Saccharolobus solfataricus]
kcat: 5 s-1 for N-acetyl-L-leucyl 4-nitroanilide (pH 7.5, 80°C) [Saccharolobus solfataricus]; 5 s-1 for N-acetyl-L-alanyl 4-nitroanilide (pH 7.5, 80°C) [Saccharolobus solfataricus]
kcat/KM: 0.4 mM-1 s-1 for N-acetyl-L-alanyl 4-nitroanilide (pH 7.5, 80°C) [Saccharolobus solfataricus]; 16.8 mM-1 s-1 for N-acetyl-L-leucyl 4-nitroanilide (pH 7.5, 80°C) [Saccharolobus solfataricus]
Specific activity: 0.1 µmol/min/mg (pH 7.5, 80°C) [Saccharolobus solfataricus]
Localisation: cytosol [Saccharolobus solfataricus]
Subunits: homodimer (2 * 60000, SDS-PAGE) [Saccharolobus solfataricus]
Molecular weight: 60000 Da (2 * 60000, SDS-PAGE) [Saccharolobus solfataricus]; 125000 Da (gel filtration) [Saccharolobus solfataricus]
pH optimum: 7.5-9 (at 80°C) [Saccharolobus solfataricus]
Temperature optimum: 80 °C [Saccharolobus solfataricus]
Thermal stability: 50 °C (72 h, stable) [Saccharolobus solfataricus]; 70 °C (72 h, stable) [Saccharolobus solfataricus]
Application: medicine (the enzyme may constitute a new therapeutic target for the treatment of a number of pathologies) [Saccharolobus solfataricus]
Names used: acylpeptide hydrolase [Saccharolobus solfataricus]; APEH [Saccharolobus solfataricus]; apeH-2 [Saccharolobus solfataricus]; sso2141 [Saccharolobus solfataricus]

Gogliettino, M.; Balestrieri, M.; Cocca, E.; Mucerino, S.; Rossi, M.; Petrillo, M.; Mazzella, E.; Palmieri, G. Identification and characterisation of a novel acylpeptide hydrolase from Sulfolobus solfataricus: structural and functional insights (2012), PLoS One, 7, e37921.
Organisms: Saccharolobus solfataricus, Saccharolobus solfataricus P2
Protein: apeH-3 (Q97VD6) [Saccharolobus solfataricus, Saccharolobus solfataricus P2]
Substrates and products: no activity with L-leucyl 4-nitroanilide, L-alanyl 4-nitroanilide or L-phenylalanyl 4-nitroanilide. The enzyme also shows endopeptidase activity [Saccharolobus solfataricus, Saccharolobus solfataricus P2]; no activity with L-Leu-4-nitroanilide, L-Ala-4-nitroanilide, or L-Phe-4-nitroanilide, succinyl-AAPF-4-nitroanilide, and succinyl-AAVA-4-nitroanilide [Saccharolobus solfataricus, Saccharolobus solfataricus P2]; N-acetyl-L-Ala-4-nitroanilide + H2O -> N-acetyl-L-Ala + 4-nitroaniline [Saccharolobus solfataricus]; N-acetyl-L-alanyl 4-nitroanilide + H2O -> N-acetyl-L-alanine + 4-nitroaniline [Saccharolobus solfataricus, Saccharolobus solfataricus P2]; N-acetyl-L-Leu-4-nitroanilide + H2O -> N-acetyl-L-Leu + 4-nitroaniline [Saccharolobus solfataricus]; N-acetyl-L-leucyl 4-nitroanilide + H2O -> N-acetyl-L-leucine + 4-nitroaniline [Saccharolobus solfataricus, Saccharolobus solfataricus P2]; N-acetyl-L-Phe-4-nitroanilide + H2O -> N-acetyl-L-Phe + 4-nitroaniline [Saccharolobus solfataricus]; N-acetyl-L-phenylalanyl 4-nitroanilide + H2O -> N-acetyl-L-phenylalanine + 4-nitroaniline [Saccharolobus solfataricus, Saccharolobus solfataricus P2]; succinyl-AAA-4-nitroanilide + H2O -> succinyl-AAA + 4-nitroaniline [Saccharolobus solfataricus]; succinyl-GGF-4-nitroanilide + H2O -> succinyl-GGF + 4-nitroaniline [Saccharolobus solfataricus]; Z-GGL-4-nitroanilide + H2O -> Z-GGL + 4-nitroaniline [Saccharolobus solfataricus]
Inhibitors (-): Guanidine-HCl (1 M, complete loss of activity, after removal of guanidine-HCl the enzyme recovers 25% of its activity) [Saccharolobus solfataricus]; phosphatidylethanolamine-binding protein inhibitor SsCEI [Saccharolobus solfataricus]; Sulfolobus solfataricus chymotrypsin-elastase inhibitor (specific inhibition) [Saccharolobus solfataricus]; Urea (6 M, about 70% loss of activity, regains activity at almost all urea concentrations upon removal of the denaturinf agent) [Saccharolobus solfataricus]
Ki: 0.008 mM for phosphatidylethanolamine-binding protein inhibitor SsCEI (pH 7.5, 90°C, substrate: acetyl-Leu-4-nitroanilide) [Saccharolobus solfataricus]
KM: 0.04 mM for N-acetyl-L-Phe-4-nitroanilide (in 25 mM Tris-HCl buffer pH 7.5, at 90°C) [Saccharolobus solfataricus]; 0.6 mM for N-acetyl-L-leucyl 4-nitroanilide (pH 7.5, 90°C) [Saccharolobus solfataricus]; 0.6 mM for N-acetyl-L-Leu-4-nitroanilide (in 25 mM Tris-HCl buffer pH 7.5, at 90°C) [Saccharolobus solfataricus]; 0.8 mM for N-acetyl-L-alanyl 4-nitroanilide (pH 7.5, 90°C) [Saccharolobus solfataricus]; 0.8 mM for N-acetyl-L-Ala-4-nitroanilide (in 25 mM Tris-HCl buffer pH 7.5, at 90°C) [Saccharolobus solfataricus]; 4 mM for N-acetyl-L-phenylalanyl 4-nitroanilide (pH 7.5, 90°C) [Saccharolobus solfataricus]
kcat: 2 s-1 for N-acetyl-L-Phe-4-nitroanilide (in 25 mM Tris-HCl buffer pH 7.5, at 90°C) [Saccharolobus solfataricus]; 8 s-1 for N-acetyl-L-phenylalanyl 4-nitroanilide (pH 7.5, 90°C) [Saccharolobus solfataricus]; 14 s-1 for N-acetyl-L-alanyl 4-nitroanilide (pH 7.5, 90°C) [Saccharolobus solfataricus]; 17.5 s-1 for N-acetyl-L-Ala-4-nitroanilide (in 25 mM Tris-HCl buffer pH 7.5, at 90°C) [Saccharolobus solfataricus]; 18 s-1 for N-acetyl-L-leucyl 4-nitroanilide (pH 7.5, 90°C) [Saccharolobus solfataricus]; 18 s-1 for N-acetyl-L-Leu-4-nitroanilide (in 25 mM Tris-HCl buffer pH 7.5, at 90°C) [Saccharolobus solfataricus]
kcat/KM: 0.2 mM-1 s-1 for succinyl-AAA-4-nitroanilide (in 25 mM Tris-HCl buffer pH 7.5, at 90°C) [Saccharolobus solfataricus]; 0.7 mM-1 s-1 for Z-GGL-4-nitroanilide (in 25 mM Tris-HCl buffer pH 7.5, at 90°C) [Saccharolobus solfataricus]; 1.3 mM-1 s-1 for succinyl-GGF-4-nitroanilide (in 25 mM Tris-HCl buffer pH 7.5, at 90°C) [Saccharolobus solfataricus]; 2 mM-1 s-1 for N-acetyl-L-phenylalanyl 4-nitroanilide (pH 7.5, 90°C) [Saccharolobus solfataricus]; 2 mM-1 s-1 for N-acetyl-L-Phe-4-nitroanilide (in 25 mM Tris-HCl buffer pH 7.5, at 90°C) [Saccharolobus solfataricus]; 17.5 mM-1 s-1 for N-acetyl-L-alanyl 4-nitroanilide (pH 7.5, 90°C) [Saccharolobus solfataricus]; 17.5 mM-1 s-1 for N-acetyl-L-Ala-4-nitroanilide (in 25 mM Tris-HCl buffer pH 7.5, at 90°C) [Saccharolobus solfataricus]; 32.7 mM-1 s-1 for N-acetyl-L-leucyl 4-nitroanilide (pH 7.5, 90°C) [Saccharolobus solfataricus]; 32.7 mM-1 s-1 for N-acetyl-L-Leu-4-nitroanilide (in 25 mM Tris-HCl buffer pH 7.5, at 90°C) [Saccharolobus solfataricus]
Specific activity: 0.0007 µmol/min/mg (cellular extract, using N-acetyl-L-Leu-4-nitroanilide as substrate, at pH 7.5 and 90°C) [Saccharolobus solfataricus]; 4.8 µmol/min/mg (pH 7.5, 90°C) [Saccharolobus solfataricus]; 4.8 µmol/min/mg (after 6857fold purification, using N-acetyl-L-Leu-4-nitroanilide as substrate, at pH 7.5 and 90°C) [Saccharolobus solfataricus]
Expression: down-regulated (expression of apeh-3 is down-regulated as an immediate response to stress) [Saccharolobus solfataricus]
Localisation: cytosol [Saccharolobus solfataricus]
Subunits: homotrimer (x * 64000, SDS-PAGE) [Saccharolobus solfataricus]; homotrimer (3 * 64000, SDS-PAGE) [Saccharolobus solfataricus]; homotrimer (3 * 67000, calculated from sequence) [Saccharolobus solfataricus]; homotrimer (x * 67000, calculated from amino acid sequence) [Saccharolobus solfataricus]
Molecular weight: 64000 Da (x * 64000, SDS-PAGE) [Saccharolobus solfataricus]; 64000 Da (3 * 64000, SDS-PAGE) [Saccharolobus solfataricus]; 67000 Da (3 * 67000, calculated from sequence) [Saccharolobus solfataricus]; 67000 Da (x * 67000, calculated from amino acid sequence) [Saccharolobus solfataricus]; 192000 Da (gel filtration) [Saccharolobus solfataricus]
pH optimum: 7.5 [Saccharolobus solfataricus]
pH range: 5-9 (more than 50% activity between pH 5.0 and 9.0) [Saccharolobus solfataricus]; 7.5-8 (pH 7.5: about 55% of maximal activity, pH 8.0: about 75% of maximal activity) [Saccharolobus solfataricus]
Temperature optimum: 90 °C [Saccharolobus solfataricus]
Temperature range: 60-90 °C (more than 50% activity between 60 and 90°C) [Saccharolobus solfataricus]; 80-95 °C (80°C: about 65% of maximal activity, 95°C: about 50% of maximal activity) [Saccharolobus solfataricus]
Thermal stability: 70 °C (24 h, 70% loss of activity. Slight increase its relative activity during the first 5 hours of incubation) [Saccharolobus solfataricus]; 70-90 °C (the enzyme retains 30% activity following the incubation for 24 h at 70°C while the residual activity of the enzyme is halved after 4 h incubation at 90°C) [Saccharolobus solfataricus]; 90 °C (4 h, 50% loss of activity) [Saccharolobus solfataricus]
Organic solvents: guanidine-HCl (1 M, complete loss of activity, after removal of guanidine-HCl the enzyme recovers 25% of its activity) [Saccharolobus solfataricus]
Purification: Q Sepharose column chromatography, phenyl Sepharose column chromatography, Mono Q column chromatography, and Mono S column chromatography [Saccharolobus solfataricus]
Names used: Acylaminoacyl-peptidase [Saccharolobus solfataricus]; acylpeptide hydrolase [Saccharolobus solfataricus]; APEH-3 [Saccharolobus solfataricus]; APEH-3Ss [Saccharolobus solfataricus]; SSO2693 [Saccharolobus solfataricus]

Zhou, X.; Wang, H.; Zhang, Y.; Gao, L.; Feng, Y. Alteration of substrate specificities of thermophilic alpha/beta hydrolases through domain swapping and domain interface optimization (2012), Acta Biochim. Biophys. Sin., 44, 965-973.
Organisms: Aeropyrum pernix
Protein: APE_1547.1 (Q9YBQ2)
Variants: construction of chimeras of a carboxylesterase (EC 3.1.1.1) from Archaeoglobus fulgidus and an acylpeptide hydrolase (EC 3.4.19.1) from Aeropyrum pernix K1. Their activities to hydrolyze 4-nitrophenyl esters (pNP) with different acyl chain lengths is explored. The chimeras inherit the thermophilic property of both parents. The substrate-binding domain is the dominant factor on enzyme substrate specificity, and the optimization of the newly formed domain interface is an important guarantee for successful domain swapping of proteins with low-sequence homology
pH optimum: 8.8 (wild-type enzyme)
pH range: 7.5-9.5 (pH 7.5: about 50% of maximal activity, pH 9.5: about 65% of maximal activity, wild-type enzyme)
Temperature optimum: 80 °C (wild-type enzyme)
Temperature range: 60-80 °C (60°C: about 40% of maximal activity, 80°C: optimum)
Cloning: expression in Escherichia coli of of chimeras of a carboxylesterase (EC 3.1.1.1) from Archaeoglobus fulgidus and an acylpeptide hydrolase (EC 3.4.19.1) from Aeropyrum pernix K1

Li, R.; Zhang, F.; Cao, S.-G.; Xie, G.-Q.; Gao, R.J. Expression and characterization of a thermostable acyl-peptide releasing enzyme ST0779 from Sulfolobus tokodaii (2012), Chem. Res. Chin. Univ., 28, 851-855.
Organisms: Sulfurisphaera tokodaii, Sulfurisphaera tokodaii 7
Protein: ST0779 (Q973W9) [Sulfurisphaera tokodaii, Sulfurisphaera tokodaii 7]
Substrates and products: Ala-Ala + H2O -> Ala + Ala [Sulfurisphaera tokodaii, Sulfurisphaera tokodaii 7]; Ala-Ala-Ala + H2O -> Ala + Ala-Ala [Sulfurisphaera tokodaii, Sulfurisphaera tokodaii 7]; Ala-Ala-Ala-Ala + H2O -> Ala + Ala-Ala-Ala [Sulfurisphaera tokodaii]; formyl-Ala-Ala-Ala + H2O -> formyl-Ala + Ala-Ala [Sulfurisphaera tokodaii, Sulfurisphaera tokodaii 7]; N-acetyl-Ala-Ala + H2O -> N-acetyl-Ala + Ala [Sulfurisphaera tokodaii, Sulfurisphaera tokodaii 7]; N-acetyl-Ala-Ala-Ala + H2O -> N-acetyl-Ala + Ala-Ala [Sulfurisphaera tokodaii, Sulfurisphaera tokodaii 7]
Inhibitors (-): EDTA (1 mM, 10% inhibition) [Sulfurisphaera tokodaii]; K+ (1 mM, 4% inhibition) [Sulfurisphaera tokodaii]; SDS (1 mg/ml, complete inhibition) [Sulfurisphaera tokodaii]; Triton X-100 (1 mg/ml, 4% inhibition) [Sulfurisphaera tokodaii]; Tween 20 (1 mg/ml, 10% inhibition) [Sulfurisphaera tokodaii]; Tween 80 (1 mg/ml, 18% inhibition) [Sulfurisphaera tokodaii]
pH optimum: 8 (substrate: N-acetyl-Ala-Ala-Ala) [Sulfurisphaera tokodaii]
pH range: 6-9.5 (pH 6.0: about 65% of maximal activity, pH 9.5: about 70% of maximal activity) [Sulfurisphaera tokodaii]
Temperature optimum: 70 °C (substrate: N-acetyl-Ala-Ala-Ala) [Sulfurisphaera tokodaii]
pH stability: 6-10 (25°C, 24 h, over 85% activity remaining) [Sulfurisphaera tokodaii]
Thermal stability: 70 °C (55 h, 70% of the activioty remains) [Sulfurisphaera tokodaii]; 90 °C (half-life: 16 h) [Sulfurisphaera tokodaii]
Cloning: expression in Escherichia coli [Sulfurisphaera tokodaii]
Names used: AARE [Sulfurisphaera tokodaii]; acyl-peptide releasing enzyme [Sulfurisphaera tokodaii]; ST0779 [Sulfurisphaera tokodaii]

Menyhard, D.K.; Kiss-Szeman A.; Tichy-Racs, E.; Hornung, B.; Radi, K.; Szeltner, Z.; Domokos, K., Szamosi, I.; Naray-Szabo, G.; Polgar, L.; Harmat, V. A self-compartmentalizing hexamer serine protease from Pyrococcus horikoshii: substrate selection achieved through multimerization (2013), J. Biol. Chem., 288, 17884-17894.
Organisms: Pyrococcus horikoshii, Pyrococcus horikoshii DSM 12428
Protein: PH0594 (O58323) [Pyrococcus horikoshii, Pyrococcus horikoshii DSM 12428]
Subunits: hexamer (hexamers in the crystalline state are formed as trimers of dimers of the monomer enzyme. It is proposed that the mode of multimerization and self-assembly among oligopeptidases is finetuned by a shielding intent of a sticky-edge, insertions, and N- and C-terminal extensions, whereas to maintain the effectiveness of catalysis and selectivity, pliability of the His-loop and the position of the propeller blades are adjusted) [Pyrococcus horikoshii]
Crystal structure: crystals are grown at 20°C by the hanging drop method [Pyrococcus horikoshii]
Cloning: expression in Escherichia coli [Pyrococcus horikoshii]
Names used: PhAAP [Pyrococcus horikoshii]

Palmieri, G.; Bergamo, P.; Luini, A.; Ruvo, M.; Gogliettino, M.; Langella, E.; Saviano, M.; Hegde, R.N.; Sandomenico, A.; Rossi, M. Acylpeptide hydrolase inhibition as targeted strategy to induce proteasomal down-regulation (2011), PLoS One, 6, e25888.
Organisms: Saccharolobus solfataricus
Substrates and products: N-acetyl-Leu-4-nitroanilide + H2O -> N-acetyl-Leu + 4-nitroaniline
Inhibitors (-): (10E,12Z)-octadeca-10,12-dienoic acid (non-competitive inhibition mechanism); peptide SsCEI 2 (specific and efficient inhibition. No inhibition in presence of peptide SsCEI 3 and peptide SsCEI 4)
Ki: 0.001 mM for peptide SsCEI 2 (pH 7.5, 37°C); 0.14 mM for (10E,12Z)-octadeca-10,12-dienoic acid (pH 7.5, 37°C)
IC50: 0.01 mM for peptide SsCEI 2 (pH 7.5, 37°C); 0.08 mM for (10E,12Z)-octadeca-10,12-dienoic acid (pH 7.5, 37°C)
Names used: acylpeptide hydrolase; APEHs

Harmat, V.; Domokos, K.; Menyhard, D.K.; Pallo, A.; Szeltner, Z.; Szamosi, I.; Beke-Somfai, T.; Naray-Szabo, G., Polgar, L. Structure and catalysis of acylaminoacyl peptidase: closed and open subunits of a dimer oligopeptidase (2011), J. Biol. Chem., 286, 1987-1998.
Organisms: Aeropyrum pernix, Aeropyrum pernix DSM 11879
Protein: APE_1547.1 (Q9YBQ2) [Aeropyrum pernix, Aeropyrum pernix DSM 11879]
Substrates and products: 2-aminobenzoyl-Ala-Leu-Phe-Gln-Gly-Pro-Phe(NO2)-Ala + H2O -> 2-aminobenzoyl-Ala-Leu-Phe + Gln-Gly-Pro-Phe(NO2)-Ala (endopeptidase activity) [Aeropyrum pernix, Aeropyrum pernix DSM 11879]; N-acetyl-Phe-2-naphthylamide + H2O -> N-acetyl-Phe + 2-naphthylamine [Aeropyrum pernix, Aeropyrum pernix DSM 11879]
KM: 0.00129 mM for 2-aminobenzoyl-Ala-Leu-Phe-Gln-Gly-Pro-Phe(NO2)-Ala (pH 7.0, 70°C, wild-type enzyme) [Aeropyrum pernix]; 0.00281 mM for 2-aminobenzoyl-Ala-Leu-Phe-Gln-Gly-Pro-Phe(NO2)-Ala (pH 7.0, 70°C, mutant enzyme D524N) [Aeropyrum pernix]; 0.00566 mM for N-acetyl-Phe-2-naphthylamide (pH 7.0, 70°C, wild-type enzyme) [Aeropyrum pernix]; 0.0071 mM for 2-aminobenzoyl-Ala-Leu-Phe-Gln-Gly-Pro-Phe(NO2)-Ala (pH 7.0, 70°C, mutant enzyme D524A) [Aeropyrum pernix]
kcat: 0.000917 s-1 for 2-aminobenzoyl-Ala-Leu-Phe-Gln-Gly-Pro-Phe(NO2)-Ala (pH 7.0, 70°C, mutant enzyme D524A) [Aeropyrum pernix]; 0.00525 s-1 for 2-aminobenzoyl-Ala-Leu-Phe-Gln-Gly-Pro-Phe(NO2)-Ala (pH 7.0, 70°C, mutant enzyme D524N) [Aeropyrum pernix]; 4.28 s-1 for N-acetyl-Phe-2-naphthylamide (pH 7.0, 70°C, wild-type enzyme) [Aeropyrum pernix]; 8.2 s-1 for 2-aminobenzoyl-Ala-Leu-Phe-Gln-Gly-Pro-Phe(NO2)-Ala (pH 7.0, 70°C, wild-type enzyme) [Aeropyrum pernix]
kcat/KM: 0.129 mM-1 s-1 for 2-aminobenzoyl-Ala-Leu-Phe-Gln-Gly-Pro-Phe(NO2)-Ala (pH 7.0, 70°C, mutant enzyme D524A) [Aeropyrum pernix]; 0.414 mM-1 s-1 for N-acetyl-Phe-2-naphthylamide (pH 7.0, 70°C, mutant enzyme D524A, measured under first-order conditions) [Aeropyrum pernix]; 1.31 mM-1 s-1 for N-acetyl-Phe-2-naphthylamide (pH 7.0, 70°C, mutant enzyme D524N, measured under first-order conditions) [Aeropyrum pernix]; 1.87 mM-1 s-1 for 2-aminobenzoyl-Ala-Leu-Phe-Gln-Gly-Pro-Phe(NO2)-Ala (pH 7.0, 70°C, mutant enzyme D524N) [Aeropyrum pernix]; 865 mM-1 s-1 for N-acetyl-Phe-2-naphthylamide (pH 7.0, 70°C, wild-type enzyme) [Aeropyrum pernix]; 6347 mM-1 s-1 for 2-aminobenzoyl-Ala-Leu-Phe-Gln-Gly-Pro-Phe(NO2)-Ala (pH 7.0, 70°C, wild-type enzyme) [Aeropyrum pernix]
Variants: D524A (the mutation affects the closed, active form of the enzyme, disrupting its catalytic triad. The wild-type enzyme exhibits a bell-shaped pH-rate profile (optimum at pH 7.5), whereas the rate constants for the D524A and D524N variants increase to about pH 9. The kcat/Km values is much lower compared with those of the wild-type enzyme) [Aeropyrum pernix]; D524N (the mutation affects the closed, active form of the enzyme, disrupting its catalytic triad. The wild-type enzyme exhibits a bell-shaped pH-rate profile (optimum at pH 7.5), whereas the rate constants for the D524A and D524N variants increase to about pH 9. The kcat/Km values is much lower compared with those of the wild-type enzyme) [Aeropyrum pernix]
Subunits: homodimer (the monomer subunit is composed of one hydrolase and one propeller domain. In the homodimeric structures only one subunit displayed the closed form of the enzyme. The other subunit exhibits an open gate to the catalytic site, thus revealing the structural basis that controls the oligopeptidase activity) [Aeropyrum pernix]
Molecular weight: 63030 Da [Aeropyrum pernix]
pH optimum: 7.5 (wild-type enzyme) [Aeropyrum pernix]; 9 (the rate constants for the D524A and D524N variants increase to about pH 9) [Aeropyrum pernix]
pH range: 5.8-8.8 (pH 5.8: about% of maximal activity, pH 8.8: about% of maximal activity) [Aeropyrum pernix]
Crystal structure: hanging drop method, crystal structure determination of the native and two mutant structures (D524N and D524A) [Aeropyrum pernix]

Papaleo, E.; Renzetti, G. Coupled motions during dynamics reveal a tunnel toward the active site regulated by the N-terminal alpha-helix in an acylaminoacyl peptidase (2012), J. Mol. Graph. Model., 38, 226-234.
Organisms: Aeropyrum pernix, Aeropyrum pernix DSM 11879
Protein: APE_1547.1 (Q9YBQ2) [Aeropyrum pernix, Aeropyrum pernix DSM 11879]
Substrates and products: hundreds nanosecond all-atom atomistic molecular dynamics simulations of a representative member of the acylaminoacyl peptidase subfamily (Aeropyrum pernix K1) allow to identify the presence of a tunnel which from the surrounding of the N-terminal alpha1-helix bring to the catalytic site and it is regulated by conformational changes of the N-terminal alpha-helix itself and its surroundings in the native conformational ensemble [Aeropyrum pernix, Aeropyrum pernix DSM 11879]
Cloning: expression in Escherichia coli [Aeropyrum pernix]
Names used: AAP [Aeropyrum pernix]

Liu, C.; Yang, G.; Wu, L.; Tian, G.; Zhang, Z.; Feng, Y. Switch of substrate specificity of hyperthermophilic acylaminoacyl peptidase by combination of protein and solvent engineering (2011), Protein Cell, 2, 497-506.
Organisms: Aeropyrum pernix, Aeropyrum pernix DSM 11879
Protein: APE_1547.1 (Q9YBQ2) [Aeropyrum pernix, Aeropyrum pernix DSM 11879]
Substrates and products: N-acetyl-Leu-4-nitroanilide + H2O -> N-acetyl-L-Leu + 4-nitroaniline (switch of substrate specificity of hyperthermophilic promiscuous acylaminoacyl peptidase by combination of protein and solvent engineering into a specific carboxylesterase) [Aeropyrum pernix, Aeropyrum pernix DSM 11879]
Variants: F488G/R526V/T560W (1.55fold increase in activity with 4-nitrophenyl laurate compared to activity of mutant R526V/T560W) [Aeropyrum pernix]; the esterase activity of the mutant R526V (this mutation transforms a promiscuous acylaminoacyl peptidase into a specific carboxylesterase) towards substrates with long acyl chains is enhanced by protein engineering and solvent optimization. The substrate preference of the enzyme can be further changed from 4-nitrophenyl octanoate to 4-nitrophenyl dodecanoate by protein and solvent engineering [Aeropyrum pernix]; R526V (mutant enzyme with high esterase activity, extreme thermal stability, and high tolerance to organic solvents) [Aeropyrum pernix]; R526V/T560W (1.5fold increase in activity with 4-nitrophenyl dodecanoate compared to activity of mutant R526V) [Aeropyrum pernix]; W474V/F488G/R526V/T560W (the mutant enzyme has 7fold higher catalytic efficiency (kcat/Km) for 4-nitrophenyl dodecanoate than the mutant enzyme R526V) [Aeropyrum pernix]; W474V/R526V/T560W (3.11fold increase in activity with 4-nitrophenyl laurate compared to activity of mutant R526V/T560W) [Aeropyrum pernix]

Are, V.; Ghosh, B.; Kumar, A.; Yadav, P.; Bhatnagar, D.; Jamdar, S.; Makde, R. Expression, purification, crystallization and preliminary X-ray diffraction analysis of acylpeptide hydrolase from Deinococcus radiodurans (2014), Acta Crystallogr. Sect. F, 70, 1292-1295.
Organisms: Deinococcus radiodurans
Subunits: tetramer (4 * 73000)
Molecular weight: 73000 Da (4 * 73000); 265000 Da (gel filtration)
Crystal structure: crystallized using microbatch-under-oil employing the random microseed matrix screening method. The protein crystallizes in space group P2(1)1, with unit-cell parameters a: 77.6, b: 189.6, c: 120.4 A, beta: 108.4
Cloning: expressed in Escherichia coli
Purification: using gel filtration
Names used: APHdr

Papaleo, E.; Parravicini, F.; Grandori, R.; De Gioia, L.; Brocca, S. Structural investigation of the cold-adapted acylaminoacyl peptidase from Sporosarcina psychrophila by atomistic simulations and biophysical methods (2014), Biochim. Biophys. Acta, 1844, 2203-2213.
Organisms: Deinococcus radiodurans
Subunits: homodimer
Thermal stability: thermal stability of the multi-domain SpAAP is investigated by intrinsic fluorescence spectroscopy. This technique suggests a cooperative and apparently two-state unfolding process with a Tm of 50°C, which is consistent with the results previously observed by CD spectroscopy
Cloning: expressed in Escherichia coli as a His-tagged fusion protein
Names used: SpAAP

Gogliettino, M.; Riccio, A.; Balestrieri, M.; Cocca, E.; Facchiano, A.; DArco, T.M.; Tesoro, C.; Rossi, M.; Palmieri, G. A novel class of bifunctional acylpeptide hydrolases--potential role in the antioxidant defense systems of the Antarctic fish Trematomus bernacchii (2014), FEBS J., 281, 401-415.
Organisms: Trematomus bernacchii
Protein: apeh2 (V5QZ74)
Substrates and products: acetyl-Ala-4-nitroanilide + H2O -> acetyl-Ala + 4-nitroaniline; acetyl-Leu-4-nitroanilide + H2O -> acetyl-Leu + 4-nitroaniline; acetyl-Met-7-amido-4-methylcoumarin + H2O -> acetyl-Met + 7-amino-4-methylcoumarin
KM: 0.11 mM for acetyl-Met-7-amido-4-methylcoumarin (50°C, pH 8); 0.12 mM for acetyl-Ala-4-nitroanilide (15°C, pH 8)
kcat: 0.014 s-1 for acetyl-Ala-4-nitroanilide (50°C, pH 8); 0.03 s-1 for acetyl-Met-7-amido-4-methylcoumarin (50°C, pH 8); 0.09 s-1 for acetyl-Leu-4-nitroanilide (15°C, pH 8); 1.7 s-1 for acetyl-Ala-4-nitroanilide (15°C, pH 8); 7.74 s-1 for acetyl-Met-7-amido-4-methylcoumarin (50°C, pH 8)
kcat/KM: 4.72 mM-1 s-1 for acetyl-Met-7-amido-4-methylcoumarin (50°C, pH 8); 4.76 mM-1 s-1 for acetyl-Ala-4-nitroanilide (37°C, pH 8)
Expression: up-regulated (strong expression in liver); up-regulated (strong expression in ovary)
Source tissue: brain; erythrocyte; gill; heart; kidney; liver; liver (strong expression); ovary; ovary (strong expression); spleen; testis
Subunits: tetramer (4 * 80000); tetramer (4 * 75000)
Molecular weight: 75000 Da (SDS-PAGE); 80000 Da (SDS-PAGE); 300000 Da (gel filtration)
pH optimum: 8
Temperature range: 25-30 °C
Thermal stability: 10-20 °C (enzyme retains 80% activity after 7h of incubation); 37 °C (complete inactivation after 5 h of incubation); 37 °C (residual activity halved after 5 h of incubation); 50 °C (half-life of a few min)
Names used: acylpeptide hydrolase; APEH-1; apeH-2

Santhoshkumar, P.; Xie, L.; Raju, M.; Reneker, L.; Sharma, K.K. Lens crystallin modifications and cataract in transgenic mice overexpressing acylpeptide hydrolase (2014), J. Biol. Chem., 289, 9039-9052.
Organisms: Mus musculus
Substrates and products: Ac-Ala-4-nitroanilide + H2O -> acetyl-Ala + 4-nitroaniline
Function: malfunction (transgenic overexpression of APH results in crystallin cleavage, impaired lens development, and cataract); physiological function (APH is involved in the generation of peptides that have the potential to induce protein aggregation)
Names used: APH

Sandoval, R.; Navarro, S.; Garcia-Rojo, G.; Calderon, R.; Pedrero, A.; Sandoval, S.; Wyneken, U.; Pancetti, F. Synaptic localization of acylpeptide hydrolase in adult rat telencephalon (2012), Neurosci. Lett., 520, 98-103.
Organisms: Rattus norvegicus
Substrates and products: N-acetyl-L-alanine 4-nitroanilide + H2O -> N-acetyl-L-alanine + 4-nitroaniline
Expression: up-regulated (ACPH protein levels are significantly increased at the synapse)
Localisation: synapse (ACPH is preferentially located at the pre-synaptic side)
Source tissue: brain; telencephalon
pH optimum: 7.4 (assay at)
Temperature optimum: 37 °C (assay at)
Names used: AcpH; acylpeptide hydrolase